Organism: Homo sapiens
Category: Metabolite Pathway / Drug Action

Steps
1. Adenosine monophosphate + Adenosine triphosphate => 2 Adenosine diphosphate; enzyme: Adenylate kinase isoenzyme 1 (AK1); in Cytoplasm
2. Adenosine triphosphate + Guanosine diphosphate <=> Adenosine diphosphate + Guanosine triphosphate; enzyme: Nucleoside diphosphate kinase 6 (NME6); EC 2.7.4.6; in Cytoplasm
3. Guanosine triphosphate + Water => Guanosine diphosphate + Phosphate; enzyme: Ectonucleoside triphosphate diphosphohydrolase 8 (ENTPD8); EC 3.6.1.5; in Cell Membrane
4. Water + Diguanosine tetraphosphate => Guanosine monophosphate + Guanosine triphosphate; enzyme: Bis(5'-nucleosyl)-tetraphosphatase [asymmetrical] (NUDT2); EC 3.6.1.17; in Cytoplasm
5. Guanosine monophosphate + Adenosine triphosphate <=> Adenosine diphosphate + Guanosine diphosphate; enzyme: Guanylate kinase (GUK1); EC 2.7.4.8; in Cytoplasm
6. Guanosine monophosphate + Pyrophosphate <=> Phosphoribosyl pyrophosphate + Guanine; enzyme: Hypoxanthine-guanine phosphoribosyltransferase (HPRT1), Adenine phosphoribosyltransferase (APRT); EC 2.4.2.7; in Cytoplasm
7. Water + Guanine => Ammonia + Xanthine; enzyme: Guanine deaminase (GDA); EC 3.5.4.3; in Cytoplasm
8. Xanthine + Water + NAD => NADH + Uric acid; enzyme: Xanthine dehydrogenase/oxidase (XDH); in Peroxisome
9. Guanosine monophosphate + Water => Guanosine + Phosphoric acid; enzyme: Cytosolic purine 5'-nucleotidase (NT5C2); EC 3.1.3.5; in Cytoplasm
10. Guanosine + Phosphate <=> Ribose 1-phosphate + Guanine; enzyme: Purine nucleoside phosphorylase (PNP); EC 2.4.2.1; in Cytoplasm
11. Adenosine triphosphate + Water => Adenosine diphosphate + Phosphoric acid; enzyme: ATPase family AAA domain-containing protein 1 (ATAD1); EC 3.6.1.3; in Peroxisome
12. Water + Guanosine diphosphate => Phosphate + Guanosine monophosphate; enzyme: Ectonucleoside triphosphate diphosphohydrolase 5 (ENTPD5); in Endoplasmic Reticulum Membrane
13. Azathioprine => Mercaptopurine + 1-Methyl-4-nitroimidazole; in Cytoplasm
14. Transport: Mercaptopurine [Cytosol] + Sodium [Cytosol] => Sodium [Extracellular Space] + Mercaptopurine [Extracellular Space]; transporter: Solute carrier family 28 member 3 (SLC28A3)
15. Transport: Sodium [Extracellular Space] + Mercaptopurine [Extracellular Space] => Mercaptopurine [Cytosol] + Sodium [Cytosol]; transporter: Sodium/nucleoside cotransporter 2 (SLC28A2)
16. Transport: Mercaptopurine [Cytosol] => Mercaptopurine [Extracellular Space]; transporter: Equilibrative nucleoside transporter 2 (SLC29A2)
17. Transport: Mercaptopurine [Cytosol] + Sodium [Cytosol] => Sodium [Extracellular Space] + Mercaptopurine [Extracellular Space]; transporter: Equilibrative nucleoside transporter 1 (SLC29A1)
18. Mercaptopurine + S-Adenosylmethionine => S-Adenosylhomocysteine + 6-Methylmercaptopurine; enzyme: Thiopurine S-methyltransferase (TPMT); EC 2.1.1.67; in Cytosol
19. Mercaptopurine => 8-Hydroxythioguanine; enzyme: Aldehyde oxidase (AOX1); in Cytosol
20. Water + Mercaptopurine + NAD => 6-thiouric acid + NADH; enzyme: Xanthine dehydrogenase/oxidase (XDH); in Peroxisome
21. Mercaptopurine + Phosphoribosyl pyrophosphate => 6-Thioinosine-5'-monophosphate; enzyme: Hypoxanthine-guanine phosphoribosyltransferase (HPRT1); EC 2.4.2.8; in Cytosol
22. 6-Thioinosine-5'-monophosphate [Cytosol] + Adenosine triphosphate [Cytosol] + Water [Cytosol] => 6-Thioinosine-5'-monophosphate [Extracellular Space] + Adenosine diphosphate [Cytosol] + Phosphate [Cytosol]; enzyme: Multidrug resistance-associated protein 5 (ABCC5) in Cell Membrane
23. 6-Thioinosine-5'-monophosphate [Cytosol] + Adenosine triphosphate [Cytosol] + Water [Cytosol] => 6-Thioinosine-5'-monophosphate [Extracellular Space] + Adenosine diphosphate [Cytosol] + Phosphate [Cytosol]; enzyme: Multidrug resistance-associated protein 4 (ABCC4) in Cell Membrane
24. 6-Thioinosine-5'-monophosphate => 6-Mercaptopurine riboside; in Cytosol
25. 6-Mercaptopurine riboside + S-Adenosylmethionine => S-Adenosylhomocysteine + 6-methylmercaptopurine riboside; enzyme: Thiopurine S-methyltransferase (TPMT); EC 2.1.1.67; in Cytoplasm
26. 6-Mercaptopurine riboside => Mercaptopurine; in Cytosol
27. NAD + 6-Thioinosine-5'-monophosphate + Water => Thioxanthine monophosphate + NADH; enzyme: Inosine-5'-monophosphate dehydrogenase 1 (IMPDH1); EC 1.1.1.205; in Cytosol
28. Thioxanthine monophosphate [Cytosol] + Adenosine triphosphate [Cytosol] + Water [Cytosol] => Thioxanthine monophosphate [Extracellular Space] + Adenosine diphosphate [Cytosol] + Phosphate [Cytosol]; enzyme: Multidrug resistance-associated protein 5 (ABCC5) in Cell Membrane
29. Thioxanthine monophosphate [Cytosol] + Adenosine triphosphate [Cytosol] + Water [Cytosol] => Thioxanthine monophosphate [Extracellular Space] + Adenosine diphosphate [Cytosol] + Phosphate [Cytosol]; enzyme: Multidrug resistance-associated protein 4 (ABCC4) in Cell Membrane
30. 6-Thioinosine-5'-monophosphate + S-Adenosylmethionine => S-Adenosylhomocysteine + 6-Methylthiopurine 5'-monophosphate ribonucleotide; enzyme: Thiopurine S-methyltransferase (TPMT); EC 2.1.1.67; in Cytosol
31. 6-Methylthiopurine 5'-monophosphate ribonucleotide + Adenosine triphosphate <=> Adenosine diphosphate + 6-methylmercaptopurine riboside; enzyme: Adenosine kinase (ADK); EC 2.7.1.20; in Cytoplasm
32. Adenosine triphosphate => cAMP + Pyrophosphate; enzyme: Adenylate cyclase type 2 (ADCY2); EC 4.6.1.1; in Cytoplasm
33. Water + cAMP => Adenosine monophosphate; enzyme: cAMP-specific 3',5'-cyclic phosphodiesterase 4D (PDE4D); EC 3.1.4.53; in Cytoplasm
34. Adenosine monophosphate + Water <=> Inosinic acid + Ammonia; enzyme: AMP deaminase 1 (AMPD1); EC 3.5.4.6; in Cytoplasm
35. L-Aspartic acid + Inosinic acid + Guanosine triphosphate <=> Adenylsuccinic acid + Phosphate + Guanosine diphosphate; enzyme: Adenylosuccinate synthetase isozyme 2 (ADSS2); EC 6.3.4.4; in Cytoplasm
36. Adenylsuccinic acid <=> Fumaric acid + Adenosine monophosphate; enzyme: Adenylosuccinate lyase (ADSL); EC 4.3.2.2; in Cytoplasm
37. Inosinic acid + Water + NAD => NADH + Xanthylic acid; enzyme: Inosine-5'-monophosphate dehydrogenase 1 (IMPDH1); EC 1.1.1.205; in Cytoplasm
38. Xanthylic acid + Pyrophosphate <=> Phosphoribosyl pyrophosphate + Xanthine; enzyme: Hypoxanthine-guanine phosphoribosyltransferase (HPRT1); EC 2.4.2.8; in Cytoplasm
39. Adenosine triphosphate + Ammonia + Xanthylic acid => Adenosine monophosphate + Guanosine monophosphate + Pyrophosphate; enzyme: GMP synthase [glutamine-hydrolyzing] (GMPS); EC 6.3.5.2; in Cytoplasm
40. Water + Xanthylic acid => Xanthosine + Phosphate; enzyme: Cytosolic purine 5'-nucleotidase (NT5C2); EC 3.1.3.5; in Cytoplasm
41. Xanthosine + Phosphate <=> Ribose 1-phosphate + Xanthine; enzyme: Purine nucleoside phosphorylase (PNP); EC 2.4.2.1; in Cytoplasm
42. Inosinic acid + Pyrophosphate <=> Hypoxanthine + Phosphoribosyl pyrophosphate; enzyme: Hypoxanthine-guanine phosphoribosyltransferase (HPRT1); EC 2.4.2.8; in Cytoplasm
43. Hypoxanthine + Oxygen + Water => Xanthine + Hydrogen peroxide; enzyme: Xanthine dehydrogenase/oxidase (XDH); in Peroxisome
44. Inosinic acid + Ammonia + NADP <=> Guanosine monophosphate + NADPH; enzyme: GMP reductase 1 (GMPR); EC 1.7.1.7; in Cytoplasm
45. Inosinic acid + Water => Inosine + Phosphate; enzyme: Cytosolic purine 5'-nucleotidase (NT5C2); EC 3.1.3.5; in Cytoplasm
46. Inosine + Phosphate <=> Ribose 1-phosphate + Hypoxanthine; enzyme: Purine nucleoside phosphorylase (PNP); EC 2.4.2.1; in Cytoplasm
47. Inosinic acid + Water <=> Phosphoribosyl formamidocarboxamide; enzyme: Bifunctional purine biosynthesis protein PURH (ATIC); in Cytoplasm
48. Water + Guanosine triphosphate => Guanosine monophosphate + Pyrophosphate; enzyme: Inosine triphosphate pyrophosphatase (ITPA); EC 3.6.1.19; in Cytoplasm
49. Adenosine diphosphate ribose + Water => Adenosine monophosphate + D-Ribose 5-phosphate; enzyme: ADP-sugar pyrophosphatase (NUDT5); in Cytoplasm
50. Adenosine triphosphate + D-Ribose 5-phosphate <=> Adenosine monophosphate + Phosphoribosyl pyrophosphate; enzyme: Ribose-phosphate pyrophosphokinase 3 (PRPS1L1); EC 2.7.6.1; in Cytoplasm
51. Guanosine triphosphate => Guanosine 2',3'-cyclic phosphate + Pyrophosphate; enzyme: Guanylate cyclase (GUCY1B1, GUCY1A2); EC 4.6.1.2; in Cytoplasm
52. Water + Guanosine 2',3'-cyclic phosphate => Guanosine monophosphate; enzyme: cAMP and cAMP-inhibited cGMP 3',5'-cyclic phosphodiesterase 10A (PDE10A); in Cytoplasm
53. Deoxyadenosine monophosphate + Adenosine triphosphate <=> Adenosine diphosphate + dADP; enzyme: Adenylate kinase isoenzyme 1 (AK1); in Cytoplasm
54. dADP + Phosphate => Deoxyadenosine triphosphate + Water; enzyme: Ectonucleoside triphosphate diphosphohydrolase 5 (ENTPD5); in Endoplasmic Reticulum
55. Adenosine triphosphate + dADP <=> Deoxyadenosine triphosphate + Adenosine diphosphate; enzyme: Nucleoside diphosphate kinase 6 (NME6); EC 2.7.4.6; in Cytoplasm
56. dADP + Thioredoxin (TXN) + Water <=> Adenosine diphosphate + Thioredoxin (TXN); enzyme: Ribonucleoside-diphosphate reductase 1 (RRM1, RRM2); EC 1.17.4.1; in Cytosol
57. Adenosine monophosphate + Pyrophosphate <=> Phosphoribosyl pyrophosphate + Adenine; enzyme: Adenine phosphoribosyltransferase (APRT); EC 2.4.2.7; in Cytoplasm
58. Water + Adenosine => Inosine + Ammonia; enzyme: Adenosine deaminase (ADA); EC 3.5.4.4; in Cytoplasm
59. Deoxyadenosine monophosphate + Water <=> Deoxyadenosine + Phosphoric acid; enzyme: Cytosolic purine 5'-nucleotidase (NT5C2); EC 3.1.3.5; in Cytoplasm
60. Deoxyadenosine + Phosphate <=> Deoxyribose 1-phosphate + Adenine; enzyme: Purine nucleoside phosphorylase (PNP); EC 2.4.2.1; in Cytoplasm
61. Deoxyadenosine + Water <=> Deoxyinosine + Ammonia; enzyme: Adenosine deaminase (ADA); EC 3.5.4.4; in Cytoplasm
62. Deoxyinosine + Phosphate <=> Deoxyribose 1-phosphate + Hypoxanthine; enzyme: Purine nucleoside phosphorylase (PNP); EC 2.4.2.1; in Cytoplasm
63. L-Aspartic acid + 5-amino-1-(5-phospho-D-ribosyl)imidazole-4-carboxylate + Adenosine triphosphate <=> SAICAR + Adenosine diphosphate + Phosphoric acid; enzyme: Multifunctional protein ADE2 (PAICS); in Cytoplasm
64. SAICAR <=> Fumaric acid + AICAR; enzyme: Adenylosuccinate lyase (ADSL); EC 4.3.2.2; in Cytoplasm
65. AICAR + 10-Formyltetrahydrofolate <=> Tetrahydrofolic acid + Phosphoribosyl formamidocarboxamide; enzyme: Bifunctional purine biosynthesis protein PURH (ATIC); in Cytoplasm
66. AICAR + Pyrophosphate <=> 5-Aminoimidazole-4-carboxamide + Phosphoribosyl pyrophosphate; enzyme: Adenine phosphoribosyltransferase (APRT); EC 2.4.2.7; in Cytoplasm
67. 5-amino-1-(5-phospho-D-ribosyl)imidazole-4-carboxylate <=> 5-Aminoimidazole ribonucleotide + Carbon dioxide; enzyme: Multifunctional protein ADE2 (PAICS); in Cytoplasm
68. Glycine + 5-Phosphoribosylamine + Adenosine triphosphate => Adenosine diphosphate + Phosphate + Glycineamideribotide; enzyme: Trifunctional purine biosynthetic protein adenosine-3 (GART); in Cytoplasm
69. 10-Formyltetrahydrofolate + Glycineamideribotide => 5'-Phosphoribosyl-N-formylglycinamide + Tetrahydrofolic acid; enzyme: Trifunctional purine biosynthetic protein adenosine-3 (GART); in Cytoplasm
70. Water + Adenosine diphosphate <=> Adenosine monophosphate + Phosphoric acid; enzyme: Ectonucleoside triphosphate diphosphohydrolase 5 (ENTPD5); in Endoplasmic Reticulum Membrane
71. Adenosine + Phosphate <=> Ribose 1-phosphate + Adenine; enzyme: Purine nucleoside phosphorylase (PNP); EC 2.4.2.1; in Cytoplasm
72. Water + Adenosine triphosphate + 5'-Phosphoribosyl-N-formylglycinamide + L-Glutamine => L-Glutamic acid + Adenosine diphosphate + Phosphoric acid + Phosphoribosylformylglycineamidine; enzyme: Phosphoribosylformylglycinamidine synthase (PFAS); EC 6.3.5.3; in Cytoplasm
73. 5-Phosphoribosylamine + L-Glutamic acid + Pyrophosphate <=> Water + Phosphoribosyl pyrophosphate + L-Glutamine; enzyme: Amidophosphoribosyltransferase (PPAT); EC 2.4.2.14; in Cytoplasm
74. L-Glutamine + Adenosine triphosphate + Thioxanthine monophosphate + Water => Adenosine monophosphate + 6-Thioguanosine monophosphate + Pyrophosphate; enzyme: GMP synthase [glutamine-hydrolyzing] (GMPS); EC 6.3.5.2; in Cytosol
75. 6-Thioguanosine monophosphate [Cytosol] + Adenosine triphosphate [Cytosol] + Water [Cytosol] => 6-Thioguanosine monophosphate [Extracellular Space] + Adenosine diphosphate [Cytosol] + Phosphate [Cytosol]; enzyme: Multidrug resistance-associated protein 4 (ABCC4) in Cell Membrane
76. 6-Thioguanosine monophosphate [Cytosol] + Adenosine triphosphate [Cytosol] + Water [Cytosol] => 6-Thioguanosine monophosphate [Extracellular Space] + Adenosine diphosphate [Cytosol] + Phosphate [Cytosol]; enzyme: Multidrug resistance-associated protein 5 (ABCC5) in Cell Membrane
77. 6-Thioguanosine monophosphate => Thioguanosine 5'-diphosphate; in Cytosol
78. Thioguanosine 5'-diphosphate => Thiodeoxyguanosine 5'-diphosphate; in Cytosol
79. Thiodeoxyguanosine 5'-diphosphate => 1-phosphatidyl-1D-myo-inositol 4-phosphate; in Cytosol
80. Thioguanosine 5'-diphosphate => Thioguanosine 5'-triphosphate; in Cytosol
81. 6-Thioguanosine monophosphate + S-Adenosylmethionine => S-Adenosylhomocysteine + Methyl-thioguanosine monophosphate; enzyme: Thiopurine S-methyltransferase (TPMT); EC 2.1.1.67; in Cytosol
82. Adenosine triphosphate + Phosphoribosylformylglycineamidine => Phosphate + Adenosine diphosphate + 5-Aminoimidazole ribonucleotide; enzyme: Trifunctional purine biosynthetic protein adenosine-3 (GART); in Cytosol
83. dGDP + Thioredoxin (TXN) + Water <=> Guanosine diphosphate + Thioredoxin (TXN); enzyme: Ribonucleoside-diphosphate reductase 1 (RRM1, RRM2); EC 1.17.4.1; in Cytosol
84. 2'-Deoxyguanosine 5'-monophosphate + Adenosine triphosphate <=> Adenosine diphosphate + dGDP; enzyme: Guanylate kinase (GUK1); EC 2.7.4.8; in Cytoplasm
85. Adenosine triphosphate + dGDP => dGTP + Adenosine diphosphate; enzyme: Nucleoside diphosphate kinase 6 (NME6); EC 2.7.4.6; in Cytoplasm
86. Deoxyguanosine + Phosphate <=> Deoxyribose 1-phosphate + Guanine; enzyme: Purine nucleoside phosphorylase (PNP); EC 2.4.2.1; in Cytoplasm
87. Water + Inosine triphosphate => IDP + Phosphate; enzyme: Ectonucleoside triphosphate diphosphohydrolase 8 (ENTPD8); EC 3.6.1.5; in Cytoplasm
88. IDP + Adenosine triphosphate <=> Inosine triphosphate + Adenosine diphosphate; enzyme: Nucleoside diphosphate kinase 6 (NME6); EC 2.7.4.6; in Cytoplasm
89. Water + Inosine triphosphate => Inosinic acid + Pyrophosphate; enzyme: Inosine triphosphate pyrophosphatase (ITPA); EC 3.6.1.19; in Cytoplasm
90. IDP + Water => Inosinic acid + Phosphate; enzyme: Ectonucleoside triphosphate diphosphohydrolase 8 (ENTPD8); EC 3.6.1.5; in Cytoplasm
91. 2'-Deoxyguanosine 5'-monophosphate + Water <=> Deoxyguanosine + Phosphate; enzyme: Cytosolic purine 5'-nucleotidase (NT5C2); EC 3.1.3.5; in Cytoplasm
92. Adenosine triphosphate + Deoxyguanosine <=> Adenosine diphosphate + 2'-Deoxyguanosine 5'-monophosphate; enzyme: Deoxyguanosine kinase (DGUOK); EC 2.7.1.113; in Mitochondrion

Regulation
Inhibition (-): Methylthioinosine-5'-monophosphate Inhibition of Amidophosphoribosyltransferase; 6-Methylthiopurine 5'-monophosphate ribonucleotide [Cytosol]; Amidophosphoribosyltransferase (PPAT) [Cytosol]
Inhibition (-): Thioguanosine 5'-triphosphate Inhibition of Ras-related C3 botulinum toxin substrate 1; Ras-related C3 botulinum toxin substrate 1 (RAC1) [Cell Membrane]; Thioguanosine 5'-triphosphate [Cytosol]

Linked pathways
Mercaptopurine Pathway (SMP0000609) via Mercaptopurine; Methylthioinosine-5'-monophosphate Inhibition of Amidophosphoribosyltransferase; Thioguanosine 5'-triphosphate Inhibition of Ras-related C3 botulinum toxin substrate 1; Pentose Phosphate Pathway (SMP0000031) via Phosphoribosyl pyrophosphate

Proteins
Equilibrative nucleoside transporter 1 (SLC29A1, Q99808); ATPase family AAA domain-containing protein 1 (ATAD1, Q8NBU5); Xanthine dehydrogenase/oxidase (XDH, P47989); Bis(5'-nucleosyl)-tetraphosphatase [asymmetrical] (NUDT2, P50583); Ribonucleoside-diphosphate reductase large subunit (RRM1, P23921); Ribonucleoside-diphosphate reductase subunit M2 (RRM2, P31350); Nucleoside diphosphate kinase 6 (NME6, O75414); ADP-sugar pyrophosphatase (NUDT5, Q9UKK9); Aldehyde oxidase (AOX1, Q06278); Phosphoribosylformylglycinamidine synthase (PFAS, O15067); Adenylosuccinate lyase (ADSL, P30566); Amidophosphoribosyltransferase (PPAT, Q06203); Trifunctional purine biosynthetic protein adenosine-3 (GART, P22102); GMP synthase [glutamine-hydrolyzing] (GMPS, P49915); cAMP and cAMP-inhibited cGMP 3',5'-cyclic phosphodiesterase 10A (PDE10A, Q9Y233); Ribose-phosphate pyrophosphokinase 3 (PRPS1L1, P21108); Adenylate kinase isoenzyme 1 (AK1, P00568); Adenylosuccinate synthetase isozyme 2 (ADSS2, P30520); Inosine-5'-monophosphate dehydrogenase 1 (IMPDH1, P20839); Bifunctional purine biosynthesis protein PURH (ATIC, P31939); Ectonucleoside triphosphate diphosphohydrolase 5 (ENTPD5, O75356); Thioredoxin (TXN, P10599); Multifunctional protein ADE2 (PAICS, P22234); cAMP-specific 3',5'-cyclic phosphodiesterase 4D (PDE4D, Q08499); Adenosine kinase (ADK, P55263); Guanylate cyclase soluble subunit alpha-2 (GUCY1A2, P33402); Guanylate cyclase soluble subunit beta-1 (GUCY1B1, Q02153); Purine nucleoside phosphorylase (PNP, P00491); Cytosolic purine 5'-nucleotidase (NT5C2, P49902); Solute carrier family 28 member 3 (SLC28A3, Q9HAS3); Multidrug resistance-associated protein 5 (ABCC5, O15440); Multidrug resistance-associated protein 4 (ABCC4, O15439); Adenine phosphoribosyltransferase (APRT, P07741); Inosine triphosphate pyrophosphatase (ITPA, Q9BY32); Hypoxanthine-guanine phosphoribosyltransferase (HPRT1, P00492); Adenosine deaminase (ADA, P00813); Adenylate cyclase type 2 (ADCY2, Q08462); AMP deaminase 1 (AMPD1, P23109); Guanylate kinase (GUK1, Q16774); GMP reductase 1 (GMPR, P36959); Thiopurine S-methyltransferase (TPMT, P51580); Guanine deaminase (GDA, Q9Y2T3); Deoxyguanosine kinase, mitochondrial (DGUOK, Q16854); Ectonucleoside triphosphate diphosphohydrolase 8 (ENTPD8, Q5MY95); Ras-related C3 botulinum toxin substrate 1 (RAC1, P63000); Sodium/nucleoside cotransporter 2 (SLC28A2, O43868); Equilibrative nucleoside transporter 2 (SLC29A2, Q14542)

Metabolites
1-Methyl-4-nitroimidazole; 1-phosphatidyl-1D-myo-inositol 4-phosphate; 10-Formyltetrahydrofolate; 2'-Deoxyguanosine 5'-monophosphate; 5'-Phosphoribosyl-N-formylglycinamide; 5-Aminoimidazole ribonucleotide; 5-Aminoimidazole-4-carboxamide; 5-Phosphoribosylamine; 5-amino-1-(5-phospho-D-ribosyl)imidazole-4-carboxylate; 6-Mercaptopurine riboside; 6-Methylmercaptopurine; 6-Methylthiopurine 5'-monophosphate ribonucleotide; 6-Thioguanosine monophosphate; 6-Thioinosine-5'-monophosphate; 6-methylmercaptopurine riboside; 6-thiouric acid; 8-Hydroxythioguanine; AICAR; Adenine; Adenosine; Adenosine diphosphate; Adenosine diphosphate ribose; Adenosine monophosphate; Adenosine triphosphate; Adenylsuccinic acid; Ammonia; Azathioprine; Carbon dioxide; D-Ribose 5-phosphate; Deoxyadenosine; Deoxyadenosine monophosphate; Deoxyadenosine triphosphate; Deoxyguanosine; Deoxyinosine; Deoxyribose 1-phosphate; Diguanosine tetraphosphate; Fumaric acid; Glycine; Glycineamideribotide; Guanine; Guanosine; Guanosine 2',3'-cyclic phosphate; Guanosine diphosphate; Guanosine monophosphate; Guanosine triphosphate; Hydrogen peroxide; Hypoxanthine; IDP; Inosine; Inosine triphosphate; Inosinic acid; L-Aspartic acid; L-Glutamic acid; L-Glutamine; Mercaptopurine; Methyl-thioguanosine monophosphate; NAD; NADH; NADP; NADPH; Oxygen; Phosphate; Phosphoribosyl formamidocarboxamide; Phosphoribosyl pyrophosphate; Phosphoribosylformylglycineamidine; Phosphoric acid; Pyrophosphate; Ribose 1-phosphate; S-Adenosylhomocysteine; S-Adenosylmethionine; SAICAR; Sodium; Tetrahydrofolic acid; Thiodeoxyguanosine 5'-diphosphate; Thioguanosine 5'-diphosphate; Thioguanosine 5'-triphosphate; Thioxanthine monophosphate; Uric acid; Water; Xanthine; Xanthosine; Xanthylic acid; cAMP; dADP; dGDP; dGTP

Description
Azathioprine is a purine antimetabolite prodrug that exerts cytotoxic effects via three mechanisms: via incorporation of thiodeoxyguanosine triphosphate into DNA and thioguanosine triphosphate into RNA, inhibition of de novo synthesis of purine nucleotides, and inhibition of Ras-related C3 botulinum toxin substrate 1, which induces apoptosis of activated T cells. Azathioprine is first converted _in vivo_ to mercaptopurine in the liver. Mercaptopurine then travels through the bloodstream and is transported into cells via nucleoside transporters. Mercaptopurine is converted to thioguanosince diphosphate through a series of metabolic reactions that produces the metabolic intermediates, thioinosine 5’-monophosphate, thioxanthine monophosphate, and thioguanosine monophosphate. Thioguanosine diphosphate is then converted via a thiodeoxyguanosine diphosphate intermediate to thiodeoxyguanosine triphosphate, which is incorporated into DNA. Thioguanosine diphosphate is also converted to thioguanosine triphosphate which is incorporated into RNA. The thioguanosine triphosphate metabolite also inhibits Ras-related C3 botulinum toxin substrate 1, a plasma membrane-associated small GTPase that regulates cellular processes, inducing apoptosis in activated T cells. Finally, de novo synthesis of purine nucleotides is inhibited by the methyl-thioinosine 5’-monophosphate metabolite, which inhibits amidophosphoribosyl-transferase, the enzyme that catalyzes one of the first steps in this pathway.

References
PMID 18506437, PMID 18685564, PMID 6300847, PMID 2341149, PMID 14702039, PMID 11875050, PMID 16384941, PMID 1969416, PMID 11110714, PMID 8089153, PMID 9453052, PMID 8644731, PMID 8316220

Pathway: Azathioprine Action Pathway (SMP0000427, PW000266)